Drug: Lusupultide (USAN/INN)
KEGG drug D08943

## Properties
* Formula: C182H310N40O35
* Exact mass: 3616.3707
* Mol weight: 3618.65
* Type: Peptide Modified peptide
* Sequence: Gly Ile Pro Phe Phe Pro Val His Leu Lys Arg Leu Leu Ile Val Val Val Val Val Val Leu Ile Val Val Val Ile Val Gly Ala Leu Leu Ile Gly Leu

## Efficacy
* Replenisher (pulmonary surfactant protein C)

## Targets
* SFTPC

## Comment
* 2-35 Lipoprotein SP-C: SFTPC

## Cross-references
* CAS: 200074-80-2
* PubChem: 96025626
